Possible explanation for opposing Notch-1 effects on NSCLC cells.Notes: Overexpression of constitutively active proteins is susceptible to experimental artifacts, the extent of which can be greatly modulated by environmental conditions
Non-small-cell lung carcinoma: role of the Notch signaling pathway. Levi Barse, et al. Lung Cancer (Auckl). 2015;6:43-53. PMC5217522, F2

Possible explanation for opposing Notch-1 effects on NSCLC cells.Notes: Overexpression of constitutively active proteins is susceptible to experimental artifacts, the extent of which can be greatly modulated by environmental conditions. Here we postulate that overexpression of Notch-1IC may sensitize NSCLC cells grown in normoxia, while the same genetic manipulation may have opposite effects under hypoxia due to the interactions between Notch-1IC and HIF-1α detailed in the text. A tentative mechanistic explanation of the latter effect is the observed autocrine feedback loop between IGF-1, IGF-2, and the IGF-1R mediated by Notch-1 in hypoxic NSCLC cells.Abbreviations: HIF, hypoxia inducible factor; IGF, insulin-like growth factor; IGF-1R, IGF-1 receptor; NSCLC, non-small-cell lung carcinoma.

Possible Homo sapiens genes, matched automatically to the figure's text: IGF1, IGF1R, IGF2
